PEA15: pathway-derived functional interactions
Reactome functional interaction network. Organism: Homo sapiens.

PEA15 is functionally linked, without direction, to [same complex, same reaction, shared input] MAPK1, MAPK3.